beauvericin
Rattus norvegicus, Comparative Toxicogenomics Database, MeSH C004456

Beauvericin results in increased activity of protein:
- Casp3, Casp7 (PMID 25178661)

Beauvericin results in decreased phosphorylation of protein:
- Mapk1, Mapk3 (PMID 25178661)

Beauvericin results in decreased activity of protein:
- Src (PMID 25178661)

Effects on cell and tissue processes:
- beauvericin results in decreased cell growth, in Liver, Cell Line, Tumor (PMID 30716354)
- beauvericin results in increased positive regulation of apoptotic DNA fragmentation, in Liver, Cell Line, Tumor (PMID 25178661)
- beauvericin results in decreased positive regulation of ERK1 and ERK2 cascade, in Liver, Cell Line, Tumor (PMID 25178661)
- beauvericin results in increased positive regulation of JNK cascade, in Liver, Cell Line, Tumor (PMID 25178661)
- beauvericin results in increased positive regulation of necrotic cell death, in Neuroglia, Cell Line, Tumor (PMID 25178661)
- beauvericin inhibits the reaction [TNF protein results in increased positive regulation of NF-kappaB transcription factor activity], in Liver, Cell Line, Tumor (PMID 25178661)
